Source: MetaCyc pathway diagram

Processes:
1. pregnenolone + a reduced [NADPH-hemoprotein reductase] + O2 => 17-α-hydroxypregnenolone + H2O + an oxidized [NADPH-hemoprotein reductase]
   catalysed by: steroid 17-alpha-hydroxylase/17,20 lyase [membrane]
2. a reduced [NADPH-hemoprotein reductase] + 17-α-hydroxypregnenolone + O2 => acetate + H2O + an oxidized [NADPH-hemoprotein reductase] + 3-β-hydroxyandrost-5-en-17-one + H+
   catalysed by: steroid 17-alpha-hydroxylase/17,20 lyase [membrane]
3. NAD+ + 3-β-hydroxyandrost-5-en-17-one => NADH + 5-androstene-3,17-dione + H+
   catalysed by: 3 β-hydroxysteroid dehydrogenase/ Δ 5-->4-isomerase type 1; 3 β-hydroxysteroid dehydrogenase/ Δ 5-->4-isomerase type 2; HsdD (inhibited by trilostane)
4. 5-androstene-3,17-dione => androst-4-ene-3,17-dione
   catalysed by: HsdD; 3 β-hydroxysteroid dehydrogenase/ Δ 5-->4-isomerase type 1 [endoplasmic reticulum]; 3 β-hydroxysteroid dehydrogenase/ Δ 5-->4-isomerase type 2
5. H+ + androst-4-ene-3,17-dione + NADPH => testosterone + NADP+
   catalysed by: testosterone 17-beta-dehydrogenase 3; DD-3
6. testosterone + H+ + NADPH => NADP+ + 17-β-hydroxy-5-α-androstan-3-one
   catalysed by: S5AR [membrane]; 3-oxo-5-alpha-steroid 4-dehydrogenase 2 [membrane]

Pathway name: androgen biosynthesis

Identifier: PWY66-378
